A compound

Properties
- Formula: C15H24O2
- Exact mass: 236.1776
- Mol weight: 236.35

This compound is Kikkanol B.
KEGG compound C17604

Cross-references
- PubChem: 96023949
- ChEBI: 81210
- KNApSAcK: C00030610
- J-GLOBAL: J1.075.876I
